Organism: Homo sapiens

Regulation collected from pathway and interaction resources:
ACD (Adrenocortical dysplasia protein homolog) inhibits [this gene product] [SIGNOR; PMID 18680434]
POT1 (Protection of telomeres protein 1) inhibits [this gene product] [SIGNOR; PMID 18680434]
RAD23B (Lysine-specific demethylase RAD23B) activates [this gene product] [SIGNOR; PMID 24086043]
Signalling regulators without a cited paper, each activates [this gene product]: DDB2, ERCC2, ERCC3, ERCC5, GTF2H1, GTF2H2, GTF2H3, GTF2H4, POLD1, POLD2, POLD3, POLD4, POLE, POLE2, XPA [Wang]
E2F4 (Transcription factor E2F4) induces transcription of [this gene product] [DoRothEA-A, HTRI, HTRIdb, RegNetwork, TRED, DoRothEA confidence A; PMID 11799066, 17531812]
AR (Androgen receptor) regulates transcription of [this gene product] [HTRIdb; PMID 20610535]
Binding partners, no direction known: MCM2 [HPRD, SPIKE; PMID 12614612, 16189514]; RAD52 [DIP, HINT, IntAct; PMID 8702565, 19338310]; RPA1 [DIP, HINT, HPRD, IntAct, Lit-BM-17, SPIKE, Wang; PMID 10336450, 12509449, 7760808, 8663296, 8972858, 10856290, 11927569, 12527904, 19338310, 20811460, 26496610, 38658755, 9461578, 21504906, 2159011, 24126761, 26474068, 17145710]; RPA2 [BioGRID, DIP, HINT, HPRD, IntAct, Lit-BM-17, SPIKE, Wang; PMID 17976647, 8290566, 10064605, 10336450, 12509449, 7760808, 8157639, 8663296, 8972858, 10449415, 10856290, 10982866, 11927569, 15965237, 19338310, 33961781, 34591612, 38658755, 9461578, 11081631, 11173472, 24981860, 24126761, 26186194, 16189514]; [this gene product] [HINT, HPRD; PMID 10449415, 10856290, 11927569, 17976647]; RPA4 [DIP, HINT, HPRD, IntAct, Lit-BM-17; PMID 7760808, 33961781, 26186194]

Intercellular roles and location: intracellular

Target: RPA3
Identifier: P35244
Protein name: Replication protein A 14 kDa subunit